Organism: Phytoplasma mali (strain AT)

Member: Elongation factor P, gene efp (ATP_00124), UniProt B3R0E7
  Location: Cytoplasm
  Function: Involved in peptide bond synthesis. Stimulates efficient translation and peptide-bond synthesis on native or reconstituted 70S ribosomes in vitro. Probably functions indirectly by altering the affinity of the ribosome for aminoacyl-tRNA, thus increasing their reactivity as acceptors for peptidyl transferase.
  Evidence for the pathway: by sequence model

Pathway: polypeptide chain elongation (protein biosynthesis) in Phytoplasma mali (strain AT).
